p-HBAD biosynthesis (MetaCyc pathway; reactions matched in BKMS-react)

1. chorismate = 4-hydroxybenzoate + pyruvate
   enzyme: chorismate lyase (EC 4.1.3.40) [Escherichia coli K-12 ubiC]
   note: UbiC; natural substrates
   ids: KEGG R01302; MetaCyc CHORPYRLY-RXN; SABIO-RK 1517; BRENDA BR48792
2. S-adenosyl-L-methionine + 4-hydroxybenzoate = S-adenosyl-L-homocysteine + methyl 4-hydroxybenzoate
   enzyme: salicylate 1-O-methyltransferase (EC 2.1.1.274) [Arabidopsis thaliana BSMT1];  (EC 2.1.1.M17)
   note: natural substrates
   ids: MetaCyc RXN-17303; BRENDA BS425005
3. S-adenosyl-L-methionine + O-methyl-4-O-[2,4-di-O-methyl-alpha-L-fucopyranosyl-(1rarr3)-alpha-L-rhamnopyranosyl-(1rarr3)-2-O-methyl-alpha-L-rhamnopyranosyl]-hydroxybenzoate = p-HBAD-II + S-adenosyl-L-homocysteine + H+
   enzyme:  (EC 2.1.1.M16)
   note: natural substrates
   ids: MetaCyc RXN-17283
4. S-adenosyl-L-methionine + O-methyl-4-O-[2-O-methyl-alpha-L-fucopyranosyl-(1rarr3)-alpha-L-rhamnopyranosyl-(1rarr3)-2-O-methyl-alpha-L-rhamnopyranosyl]-hydroxybenzoate = O-methyl-4-O-[2,4-di-O-methyl-alpha-L-fucopyranosyl-(1rarr3)-alpha-L-rhamnopyranosyl-(1rarr3)-2-O-methyl-alpha-L-rhamnopyranosyl]-hydroxybenzoate + S-adenosyl-L-homocysteine + H+
   enzyme:  (EC 2.1.1.M15)
   note: natural substrates
   ids: MetaCyc RXN-17284
5. S-adenosyl-L-methionine + O-methyl-4-O-[alpha-L-fucopyranosyl-(1rarr3)-alpha-L-rhamnopyranosyl-(1rarr3)-2-O-methyl-alpha-L-rhamnopyranosyl]-hydroxybenzoate = O-methyl-4-O-[2-O-methyl-alpha-L-fucopyranosyl-(1rarr3)-alpha-L-rhamnopyranosyl-(1rarr3)-2-O-methyl-alpha-L-rhamnopyranosyl]-hydroxybenzoate + S-adenosyl-L-homocysteine + H+
   enzyme:  (EC 2.1.1.M14)
   note: natural substrates
   ids: MetaCyc RXN-17285
6. S-adenosyl-L-methionine + 4-O-(alpha-L-rhamnopyranosyl)-hydroxybenzoate methyl ester = p-HBAD-I + S-adenosyl-L-homocysteine + H+
   enzyme:  (EC 2.1.1.M13)
   note: natural substrates
   ids: MetaCyc RXN-17288
7. GDP-beta-L-fucose + O-methyl-4-O-[alpha-L-rhamnopyranosyl-(1rarr3)-2-O-methyl-alpha-L-rhamnopyranosyl]-hydroxybenzoate = O-methyl-4-O-[alpha-L-fucopyranosyl-(1rarr3)-alpha-L-rhamnopyranosyl-(1rarr3)-2-O-methyl-alpha-L-rhamnopyranosyl]-hydroxybenzoate + GDP + H+
   enzyme:  (EC 2.4.1.M5)
   note: natural substrates
   ids: MetaCyc RXN-17286
8. methylparaben + dTDP-beta-L-rhamnose = 4-O-(alpha-L-rhamnopyranosyl)-hydroxybenzoate methyl ester + dTDP + H+
   enzyme:  (EC 2.4.1.M3)
   note: natural substrates
   ids: MetaCyc RXN-17292
9. dTDP-beta-L-rhamnose + p-HBAD-I = O-methyl-4-O-[alpha-L-rhamnopyranosyl-(1rarr3)-2-O-methyl-alpha-L-rhamnopyranosyl]-hydroxybenzoate + dTDP + H+
   enzyme:  (EC 2.4.1.M4)
   note: natural substrates
   ids: MetaCyc RXN-17293
Gene names in square brackets are Swiss-Prot proteins with that EC number.